Activation, Dll4-Notch pathway leads to increased，Vascular endothelial dysfunction
Key event relationship 2987, AOP-Wiki
Upstream event: Activation, Dll4-Notch pathway
Downstream event: increased，Vascular endothelial dysfunction

Part of:
- Nrf2 inhibition leading to vascular disrupting effects through activating HIF1α, Semaphorin 6A, and Dll4-Notch pathway (AOP 508)
- The AOP framework on ROS-mediated oxidative stress induced vascular disrupting effects (AOP 511)